Organism: Homo sapiens

Regulation collected from pathway and interaction resources:
- AR (Androgen receptor) regulates transcription of [this gene product] [HTRIdb; PMID 20610535]
- Binding partners, no direction known: PARP1 [IntAct, Lit-BM-17; PMID 23481255]

Intercellular roles and location: intracellular

Target: OARD1
Identifier: Q9Y530
Protein name: ADP-ribose glycohydrolase OARD1